Organism: Homo sapiens
Source: iPTMnet

Substrates (phosphorylation sites) (1):
- AKT1 (AKT serine/threonine kinase 1): S473 (PRO); T308 (PRO); PMID 8978681

Enzyme: PR:000010165
